Organism: Homo sapiens
Source: DisGeNet, disease

Members (3):
MAP2K2, NF1, SPRED1

Category: Cafe-au-lait macules with pulmonary stenosis